Menaquinone biosynthesis in Geobacillus kaustophilus (strain HTA426)

Class: Quinol/quinone metabolism

Member: o-succinylbenzoate synthase, gene menC (GK0926), UniProt Q5L1G9, EC 4.2.1.113, 5.1.1.-
  (1R,6R)-6-hydroxy-2-succinyl-cyclohexa-2,4-diene-1-carboxylate = 2-succinylbenzoate + H2O [RHEA:10196] PMID:16584181
  Cofactors: a divalent metal cation
  Evidence for the pathway: by sequence model
Member: 2-succinyl-5-enolpyruvyl-6-hydroxy-3-cyclohexene-1-carboxylate synthase, gene menD (GK2875), UniProt Q5KVX6, EC 2.2.1.9
  isochorismate + 2-oxoglutarate + H(+) = 5-enolpyruvoyl-6-hydroxy-2-succinyl-cyclohex-3-ene-1-carboxylate + CO2 [RHEA:25593]
  Cofactors: Mg(2+), Mn(2+), thiamine diphosphate
  Evidence for the pathway: by sequence model
Member: 2-succinylbenzoate--CoA ligase, gene menE (GK2872), UniProt Q5KVX9, EC 6.2.1.26
  2-succinylbenzoate + ATP + CoA = 2-succinylbenzoyl-CoA + AMP + diphosphate [RHEA:17009]
  Evidence for the pathway: by sequence model

Sub-pathway: menaquinol from 1,4-dihydroxy-2-naphthoate
Step 2 of 2: Demethylmenaquinone methyltransferase, gene menG (GK2211), UniProt Q5KXU0, EC 2.1.1.163
  a 2-demethylmenaquinol + S-adenosyl-L-methionine = a menaquinol + S-adenosyl-L-homocysteine + H(+) [RHEA:42640]
  Function: Methyltransferase required for the conversion of demethylmenaquinol (DMKH2) to menaquinol (MKH2).
  Evidence for the pathway: by sequence model
